# ABCG1, ATP-binding cassette, sub-family G (WHITE), member 1 (Homo sapiens)

Lipid-related gene in the LIPID MAPS Proteome Database (LMP000319). Gene ID 9619. UniProt P45844.

Synonyms: ABC8; WHITE1
Alternate names: ATP-binding cassette sub-family G member 1; ABC transporter 8; homolog of Drosophila white; ATP-binding cassette transporter 8; ATP-binding cassette transporter member 1 of subfamily G; white protein homolog (ATP-binding cassette transporter 8)
Map Location: 21q22.3
Summary: The protein encoded by this gene is a member of the superfamily of ATP-binding cassette (ABC) transporters. ABC proteins transport various molecules across extra- and intra-cellular membranes. ABC genes are divided into seven distinct subfamilies (ABC1, MDR/TAP, MRP, ALD, OABP, GCN20, White). This protein is a member of the White subfamily. It is involved in macrophage cholesterol and phospholipids transport, and may regulate cellular lipid homeostasis in other cell types. Six alternative splice variants have been identified. [provided by RefSeq, Jul 2008]
Function: Transporter involved in macrophage lipid homeostasis. Is an active component of the macrophage lipid export complex. Could also be involved in intracellular lipid transport processes. The role in cellular lipid homeostasis may not be limited to macrophages.
Induction: Strongly induced in monocyte-derived macrophages during cholesterol influx. Conversely, mRNA and protein expression are suppressed by lipid efflux. Induction is mediated by the liver X receptor/retinoid X receptor (LXR/RXR) pathway. Not induced by bacterial lipopolysaccharides (LPS). Repressed by ZNF202. {ECO
Ptm: Palmitoylation at Cys-315 seems important for trafficking from the endoplasmic reticulum.
Similarity: Belongs to the ABC transporter superfamily. ABCG family. Eye pigment precursor importer (TC 3.A.1.204) subfamily.
Similarity: Contains 1 ABC transmembrane type-2 domain.
Similarity: Contains 1 ABC transporter domain.
Subcellular Location: Mitochondrion . Endoplasmic reticulum membrane ; Multi-pass membrane protein . Golgi apparatus membrane ; Multi-pass membrane protein . Note=Predominantly localized in the intracellular compartments mainly associated with the endoplasmic reticulum (ER) and Golgi membranes.
Subunit: May form heterodimers with several heterologous partners of the ABCG subfamily.
Tissue Specificity: Expressed in several tissues. Expressed in macrophages; expression is increased in macrophages from patients with Tangier disease.
KEGG pathways: ABC transporters
Reactome pathways: ABCA transporters in lipid homeostasis; HDL-mediated lipid transport
GO function: ADP binding (IDA); ATP binding (IDA); cholesterol binding (IC); cholesterol transporter activity (IDA); glycoprotein transporter activity (IDA); phospholipid binding (IC); phospholipid transporter activity (IDA); protein dimerization activity (NAS); protein heterodimerization activity (IPI); protein homodimerization activity (IDA); sterol-transporting ATPase activity (IDA); toxin transporter activity (IDA)
GO process: amyloid precursor protein catabolic process (IDA); cholesterol efflux (IDA); cholesterol homeostasis (IDA); cholesterol metabolic process (IDA); detection of hormone stimulus (NAS); glycoprotein transport (IDA); high-density lipoprotein particle remodeling (ISS); intracellular cholesterol transport (IMP); lipoprotein metabolic process (TAS); low-density lipoprotein particle remodeling (ISS); negative regulation of cholesterol storage (TAS); negative regulation of macrophage derived foam cell differentiation (TAS); phospholipid efflux (IMP); phospholipid homeostasis (IMP); positive regulation of cholesterol biosynthetic process (ISS); positive regulation of cholesterol efflux (IEA); regulation of cholesterol esterification (ISS); regulation of transcription, DNA-templated (ISS); response to high density lipoprotein particle (IEA); response to lipid (IDA); response to organic substance (IDA); reverse cholesterol transport (ISS); small molecule metabolic process (TAS); toxin transport (IDA); transmembrane transport (TAS)
GO component: Golgi apparatus (IDA); endoplasmic reticulum (IEA); endosome (ISS); external side of plasma membrane (IDA); integral component of plasma membrane (IC); mitochondrion (IDA); plasma membrane (IDA); recycling endosome (ISS)
Domains: AAA+ ATPase domain; ABC transporter, G1; ABC transporter, conserved site; ABC-2 type transporter; ABC_transporter-like; P-loop containing nucleoside triphosphate hydrolase; Pigment precursor permease